Candidate Homo sapiens genes, from OCR of the figure and alias matching: GSK3B, SKP2, E2F4, PI3, ORC2, MCM2, MCM3, ORC3, ORC4, SMAD2, SMAD3, SMAD4, CDK2, DR1, CD6, MDM2, PCNA, CDK7, CDC45, CD7, DBF4, CDC25A, BUB1, BUB3, SMC3, STAG1, STAG2, RAD21, CDH1
Candidate Mus musculus genes, from OCR of the figure and alias matching: Gsk3b, Skp2, E2f4, Orc2, Mcm2, Mcm3, Orc3, Orc4, Smad2, Smad3, Smad4, Cdk2, tp, Dr1, Cd6, Mdm2, Pcna, Cdk7, Cdc45, Cd7, Dbf4, Cdc25a, Bub1, Bub3, Smc3, Stag1, Stag2, Rad21, Esp1, Cdh1

Caption: Cell cycle signaling pathway, KEGG pathway. KEGG, Kyoto Encyclopedia of Genes and Genomes. Copyright permission obtained.
Paper: Transcriptomic Profile of New Gene Markers Encoding Proteins Responsible for Structure of Porcine Ovarian Granulosa Cells. Jakub Kulus, et al. Biology (Basel). 2021 Nov;10(11):1214. PMC8615192, AF3
Pathway figure: Transcriptomic Profile of New Gene Markers Encoding Proteins Responsible for Structure of Porcine Ovarian Granulosa Cells
